Reaction: CMP + Sialyl-3-paragloboside = CMP-N-acetylneuraminate + Paragloboside
Not balanced or not checked.
Compounds:
- CMP (MNXM1103302; chebi:60377), C9H12N3O8P, charge -2, SMILES NC1=NC(=O)N([C@@H]2O[C@H](COP(=O)([O-])[O-])[C@@H](O)[C@H]2O)C=C1
- Sialyl-3-paragloboside (MNXM734673; keggG:G00062)
- CMP-N-acetylneuraminate (MNXM728327; keggG:G10616)
- Paragloboside (MNXM729633; keggG:G00050)

The same reaction in each source database:
- KEGG: CMP-N-acetylneuraminate + Paragloboside <=> CMP + Sialyl-3-paragloboside

Names: N-acetyllactosaminide alpha-2,3-sialyltransferase
EC numbers: 2.4.3.6 (N-acetyllactosaminide alpha-2,3-sialyltransferase)
Source identifiers: KEGG R06026
MetaNetX MNXR146475
